A lipid-related gene of Escherichia coli K-12 (LIPID MAPS Proteome Database).

Function: Probable lipid hydrolase. {ECO:0000250}.
Similarity: Contains 1 patatin domain. {ECO:0000305}.
GO function: hydrolase activity (IEA)
GO process: cellular response to DNA damage stimulus (IEP); lipid catabolic process (IEA)
Domains: Acyl transferase/acyl hydrolase/lysophospholipase; Patatin/Phospholipase A2-related

Name of this entry: yjjU, putative patatin-like family phospholipase (Escherichia coli K-12).